Pathway figure: Pathway relationship network of glaucoma-related DEGs
Paper: Transcriptional profiling analysis predicts potential biomarkers for glaucoma: HGF, AKR1B10 and AKR1C3. Qiaoli Nie, et al. Exp Ther Med. 2018 Dec;16(6):5103-5111. PMC6257105, Figure 1
Text mining of the figure suggests these Homo sapiens genes: SHH, MAPK14, ACTA2, ACTB, ACTC1, ACTG2, IGFALS, RASA1, IHH, DHH, TGFB3, MAPK8, MAPK1, MAPK3, ACTA1, MAPK12, ACTG1, MAPK10, MAPK13, TP53, TGFB1, TGFB2, MAPK11, MAPK9

Caption: Pathway relationship network of glaucoma-related DEGs. The blue nodes represent pathways involving downregulated DEGs, and the yellow nodes represent pathways involving both up- and downregulated DEGs. The arrows represent regulatory direction. DEG, differently expressed gene.
